Organism: Mus musculus
Source: PhosphoSitePlus regulatory sites

Modified sites with a known effect (2):
- S382 phosphorylation: TPFIVPSsPTEQGGR | function: molecular association, regulation | process: cell cycle regulation | protein binding: PLK1 (induced) | PMID 20126263
- K1265 ubiquitylation: DGTEVERkVTEETEE | function: intracellular localization | process: DNA repair, induced | PMID 19228710

Protein: Trp53bp1 (transformation related protein 53 binding protein 1)
Protein type: DNA repair, damage; Transcription, coactivator/corepressor
UniProt: P70399
